Lipoteichoic acid biosynthesis in Staphylococcus aureus (strain N315)

Class: Cell wall biogenesis

Member: D-alanine--D-alanyl carrier protein ligase, gene dltA (SA0793), UniProt P99107, EC 6.2.1.54
  holo-[D-alanyl-carrier protein] + D-alanine + ATP = D-alanyl-[D-alanyl-carrier protein] + AMP + diphosphate [RHEA:55132]
  Location: Cytoplasm
  Evidence for the pathway: by sequence model
Member: D-alanyl carrier protein, gene dltC (SA0795), UniProt P0A019
  Location: Cytoplasm
  Function: Carrier protein involved in the D-alanylation of lipoteichoic acid (LTA). The loading of thioester-linked D-alanine onto DltC is catalyzed by D-alanine--D-alanyl carrier protein ligase DltA. The DltC-carried D-alanyl group is further transferred to cell membrane phosphatidylglycerol (PG) by forming an ester bond, probably catalyzed by DltD. D-alanylation of LTA plays an important role in modulating the properties of the cell wall in Gram-positive bacteria, influencing the net charge of the cell wall.
  Evidence for the pathway: by sequence model
Member: Proton-coupled antiporter flippase LtaA, gene ltaA (SA0874), UniProt Q7A6D3
  Location: Cell membrane; Multi-pass membrane protein
  Function: Proton-coupled antiporter flippase that catalyzes the translocation, from the inner to the outer leaflet of the cell membrane, of the lipid-linked disaccharide (anchor-LLD) that anchors lipoteichoic acids (LTA) to the cell membrane.
  Evidence for the pathway: by similarity
Member: Lipoteichoic acid synthase, gene ltaS (SA0674), UniProt Q7A6U1, EC 2.7.8.-
  Location: Cell membrane; Multi-pass membrane protein. [Processed glycerol phosphate lipoteichoic acid synthase]: Secreted
  Function: Catalyzes the polymerization of lipoteichoic acid (LTA) polyglycerol phosphate, a reaction that presumably uses phosphatidylglycerol (PG) as substrate. Is required for staphylococcal growth and cell division process (By similarity).
